2-hydroxyamino-1-methyl-6-phenylimidazo(4,5-b)pyridine
Mus musculus, Comparative Toxicogenomics Database, MeSH C060533

Interactions in context:
- [ABCB1A protein affects the metabolism of 2-amino-1-methyl-6-phenylimidazo(4,5-b)pyridine] which results in increased abundance of 2-hydroxyamino-1-methyl-6-phenylimidazo(4,5-b)pyridine (PMID 30701287)
- [ABCB1B protein affects the metabolism of 2-amino-1-methyl-6-phenylimidazo(4,5-b)pyridine] which results in increased abundance of 2-hydroxyamino-1-methyl-6-phenylimidazo(4,5-b)pyridine (PMID 30701287)
- [ABCC2 protein affects the metabolism of 2-amino-1-methyl-6-phenylimidazo(4,5-b)pyridine] which results in increased abundance of 2-hydroxyamino-1-methyl-6-phenylimidazo(4,5-b)pyridine (PMID 30701287)
- [ABCC3 protein affects the metabolism of 2-amino-1-methyl-6-phenylimidazo(4,5-b)pyridine] which results in increased abundance of 2-hydroxyamino-1-methyl-6-phenylimidazo(4,5-b)pyridine (PMID 30701287)
- [ABCG2 protein affects the metabolism of 2-amino-1-methyl-6-phenylimidazo(4,5-b)pyridine] which results in increased abundance of 2-hydroxyamino-1-methyl-6-phenylimidazo(4,5-b)pyridine (PMID 30701287)
- ABCG2 protein affects the transport of 2-hydroxyamino-1-methyl-6-phenylimidazo(4,5-b)pyridine (PMID 18322075)
- [CYP1A1 protein results in increased hydroxylation of 2-amino-1-methyl-6-phenylimidazo(4,5-b)pyridine] which results in increased chemical synthesis of 2-hydroxyamino-1-methyl-6-phenylimidazo(4,5-b)pyridine (PMID 17052995)
- [Tetrachlorodibenzodioxin results in increased activity of CYP1A1 protein] which results in increased chemical synthesis of 2-hydroxyamino-1-methyl-6-phenylimidazo(4,5-b)pyridine (PMID 17052995)
- [CYP1A2 protein results in increased metabolism of 2-amino-1-methyl-6-phenylimidazo(4,5-b)pyridine] which results in increased abundance of 2-hydroxyamino-1-methyl-6-phenylimidazo(4,5-b)pyridine (PMID 1943715)
